MNXR201928: reaction in the MetaNetX namespace

Reaction: UTP (MNXM1101474) [side 1] + GTP (MNXM1103553) [side 2] = UTP (MNXM1101474) [side 2] + GTP (MNXM1103553) [side 1]
Mass and charge balanced. Transport between compartments.
Compounds:
- UTP (MNXM1101474; chebi:46398), C9H11N2O15P3, charge -4, SMILES O=C1C=CN([C@@H]2O[C@H](COP(=O)([O-])OP(=O)([O-])OP(=O)([O-])[O-])[C@@H](O)[C@H]2O)C(=O)N1
- GTP (MNXM1103553; chebi:37565), C10H12N5O14P3, charge -4, SMILES NC1=NC2=C(N=CN2[C@@H]2O[C@H](COP(=O)([O-])OP(=O)([O-])OP(=O)([O-])[O-])[C@@H](O)[C@H]2O)C(=O)N1

The same reaction in each source database:
- Rhea 73547: UTP(in) + GTP(out) = UTP(out) + GTP(in)
